Citrate Cycle (TCA) in Homo sapiens
Subsystem of Bordbar2011_TissueSpecific-Adipocyte_MetabolicNetwork (BioModels MODEL1111070000), a genome-scale metabolic model of Homo sapiens. It holds 16 reactions and 41 genes.

1. acetyl-CoA carboxylase (ACCOAC), EC 6.4.1.2
   Acetyl-CoA + ATP + Bicarbonate => ADP + H+ + Malonyl-CoA + Phosphate  (cytoplasm)
   Genes: NM_198839.1 or NM_198836.1 or NM_198837.1 or NM_198838.1 or NM_001093.2 or NM_198834.1

2. aconitase (ACONT), EC 4.2.1.3
   Citrate <=> Isocitrate  (cytoplasm)
   Genes: NM_002197.1

3. isocitrate dehydrogenase (NADP) (ICDHy)
   Isocitrate + NADP+ <=> 2-Oxoglutarate + CO2 + NADPH  (cytoplasm)
   Genes: NM_005896.2

4. fumarase (FUM), EC 4.2.1.2
   Fumarate + H2O <=> L-Malate  (cytoplasm)
   Genes: NM_000143.2

5. malate dehydrogenase (MDH), EC 1.1.1.299, 1.1.1.37
   L-Malate + NAD+ <=> H+ + NADH + Oxaloacetate  (cytoplasm)
   Genes: NM_005917.2 or NM_001039845.1

6. pyruvate dehydrogenase, mitochondrial (PDHm), EC 1.2.1, 1.2.1.51, 1.2.4.1
   CoA + NAD+ + Pyruvate => Acetyl-CoA + CO2 + NADH  (mitochondrion)
   Genes: (NM_001931.2 and (NM_000108.3 and NM_003477.1) and (NM_000925.1 and NM_005390.3)) or (NM_001931.2 and (NM_000108.3 and NM_003477.1) and (NM_000284.1 and NM_000925.1))

7. citrate synthase (CSm), EC 2.3.3.1, 2.3.3.16, 2.3.3.3
   Acetyl-CoA + H2O + Oxaloacetate => Citrate + CoA + H+  (mitochondrion)
   Genes: NM_198324.1 or NM_004077.2

8. Aconitate hydratase (ACONTm), EC 4.2.1.3
   Citrate <=> Isocitrate  (mitochondrion)
   Genes: NM_001098.2

9. Isocitrate dehydrogenase (NAD+) (ICDHxm), EC 1.1.1.286, 1.1.1.41
   Isocitrate + NAD+ => 2-Oxoglutarate + CO2 + NADH  (mitochondrion)
   Genes: (NM_005530.2 and NM_174855.1 and NM_174869.1) or (NM_004135.2 and NM_005530.2 and NM_174855.1) or (NM_004135.2 and NM_005530.2 and NM_174856.1) or (NM_004135.2 and NM_005530.2 and NM_006899.2) or (NM_005530.2 and NM_174856.1 and NM_174869.1) or (NM_005530.2 and NM_006899.2 and NM_174869.1)

10. 2-oxoglutarate dehydrogenase, mitochondrial (AKGDm), EC 1.2.1.52, 1.2.4.2, 1.8.1.4
   2-Oxoglutarate + CoA + NAD+ => CO2 + NADH + Succinyl-CoA  (mitochondrion)
   Genes: (NM_000108.3 and NM_001933.3 and NM_001003941.1) or (NM_000108.3 and NM_001933.3 and NM_002541.2)

11. Succinate--CoA ligase (ADP-forming) (SUCOASAm)
   ATP + CoA + Succinate <=> ADP + Phosphate + Succinyl-CoA  (mitochondrion)
   Genes: NM_003849.1 and NM_003850.1

12. Succinate--CoA ligase (GDP-forming) (SUCOASGm)
   CoA + GTP + Succinate <=> GDP + Phosphate + Succinyl-CoA  (mitochondrion)
   Genes: NM_003848.1 and NM_003849.1

13. Isocitrate dehydrogenase (NADP+) (ICDHym), EC 1.1.1.42
   Isocitrate + NADP+ => 2-Oxoglutarate + CO2 + NADPH  (mitochondrion)
   Genes: NM_002168.2

14. succinate dehydrogenase (SUCD1m_ubq10)
   Succinate + Ubiquinone-10 <=> Fumarate + Ubiquinol-10  (mitochondrion)
   Genes: (NM_003000.1 and NM_003001.3 and NM_003002.1 and NM_004168.1) or (NM_001035513.1 and NM_003000.1 and NM_003002.1 and NM_004168.1) or (NM_001035512.1 and NM_003000.1 and NM_003002.1 and NM_004168.1) or (NM_001035511.1 and NM_003000.1 and NM_003002.1 and NM_004168.1)

15. fumarase, mitochondrial (FUMm), EC 4.2.1.2
   Fumarate + H2O <=> L-Malate  (mitochondrion)
   Genes: NM_000143.2

16. malate dehydrogenase, mitochondrial (MDHm), EC 1.1.1.299, 1.1.1.37
   L-Malate + NAD+ <=> H+ + NADH + Oxaloacetate  (mitochondrion)
   Genes: NM_005918.2